Regulon: CalR regulon
Species: Shewanella frigidimarina NCIMB 400
Database: RegPrecise 3
Biological process: Utilization of aromatic compounds
Regulator family: TetR
Regulator locus tag: Sfri_0936
Regulog: CalR - Shewanellaceae
Regulator type: Transcription factor
Regulation mode: repressor
Size: 2 genes in 1 operons
Method: comparative genomics reconstruction; positions are relative to the first gene's start codon

Regulated operons:
- calB-calR. Site: GACCGACTAATCAGTCGGTT at -82 (score 7.1). Genes: calB (Sfri_0937): Probable coniferyl aldehyde dehydrogenase (EC 1.2.1.68); calR (Sfri_0936): Transcriptional regulator, TetR family.
